Ub:E2
Type: complex
Organism: Homo sapiens
Identifier: SIGNOR-C497
Members: E2 conjugating enzyme, Ubiquitin

Targets:
Ub:E2 (complex) up-regulates the activity of AMFR by ubiquitination. PMID 34199813
Ub:E2 (complex) up-regulates the activity of ANAPC11 by ubiquitination. PMID 34199813
Ub:E2 (complex) up-regulates the activity of ANKIB1 by ubiquitination. PMID 34199813
Ub:E2 (complex) up-regulates the activity of AREL1 by ubiquitination. PMID 34199813
Ub:E2 (complex) up-regulates the activity of ARIH1 by ubiquitination. PMID 34199813
Ub:E2 (complex) up-regulates the activity of ARIH2 by ubiquitination. PMID 34199813
Ub:E2 (complex) up-regulates the activity of BARD1 by ubiquitination. PMID 34199813
Ub:E2 (complex) up-regulates the activity of BFAR by ubiquitination. PMID 34199813
Ub:E2 (complex) up-regulates the activity of BIRC2 by ubiquitination. PMID 34199813
Ub:E2 (complex) up-regulates the activity of BIRC3 by ubiquitination. PMID 34199813
Ub:E2 (complex) up-regulates the activity of BIRC7 by ubiquitination. PMID 34199813
Ub:E2 (complex) up-regulates the activity of BIRC8 by ubiquitination. PMID 34199813
Ub:E2 (complex) up-regulates the activity of BMI1 by ubiquitination. PMID 34199813
Ub:E2 (complex) up-regulates the activity of BRAP by ubiquitination. PMID 34199813
Ub:E2 (complex) up-regulates the activity of BRCA1 by ubiquitination. PMID 34199813
Ub:E2 (complex) up-regulates the activity of CBL by ubiquitination. PMID 34199813
Ub:E2 (complex) up-regulates the activity of CBLB by ubiquitination. PMID 34199813
Ub:E2 (complex) up-regulates the activity of CBLC by ubiquitination. PMID 34199813
Ub:E2 (complex) up-regulates the activity of CBLL1 by ubiquitination. PMID 34199813
Ub:E2 (complex) up-regulates the activity of CBLL2 by ubiquitination. PMID 34199813
Ub:E2 (complex) up-regulates the activity of CCNB1IP1 by ubiquitination. PMID 34199813
Ub:E2 (complex) up-regulates the activity of CGRRF1 by ubiquitination. PMID 34199813
Ub:E2 (complex) up-regulates the activity of CHFR by ubiquitination. PMID 34199813
Ub:E2 (complex) up-regulates the activity of CNOT4 by ubiquitination. PMID 34199813
Ub:E2 (complex) up-regulates the activity of COP1 by ubiquitination. PMID 34199813
Ub:E2 (complex) up-regulates the activity of CUL9 by ubiquitination. PMID 34199813
Ub:E2 (complex) up-regulates the activity of DCST1 by ubiquitination. PMID 34199813
Ub:E2 (complex) up-regulates the activity of DTX1 by ubiquitination. PMID 34199813
Ub:E2 (complex) up-regulates the activity of DTX2 by ubiquitination. PMID 34199813
Ub:E2 (complex) up-regulates the activity of DTX3 by ubiquitination. PMID 34199813
Ub:E2 (complex) up-regulates the activity of DTX3L by ubiquitination. PMID 34199813
Ub:E2 (complex) up-regulates the activity of DTX4 by ubiquitination. PMID 34199813
Ub:E2 (complex) up-regulates the activity of DZIP3 by ubiquitination. PMID 34199813
Ub:E2 (complex) up-regulates the activity of FANCL by ubiquitination. PMID 34199813
Ub:E2 (complex) up-regulates the activity of G2E3 by ubiquitination. PMID 34199813
Ub:E2 (complex) up-regulates the activity of HACE1 by ubiquitination. PMID 34199813
Ub:E2 (complex) up-regulates the activity of HECT E3 ligase (protein family) by ubiquitination. PMID 34199813
Ub:E2 (complex) up-regulates the activity of HECTD1 by ubiquitination. PMID 34199813
Ub:E2 (complex) up-regulates the activity of HECTD2 by ubiquitination. PMID 34199813
Ub:E2 (complex) up-regulates the activity of HECTD3 by ubiquitination. PMID 34199813
Ub:E2 (complex) up-regulates the activity of HECTD4 by ubiquitination. PMID 34199813
Ub:E2 (complex) up-regulates the activity of HECW1 by ubiquitination. PMID 34199813
Ub:E2 (complex) up-regulates the activity of HECW2 by ubiquitination. PMID 34199813
Ub:E2 (complex) up-regulates the activity of HERC1 by ubiquitination. PMID 34199813
Ub:E2 (complex) up-regulates the activity of HERC2 by ubiquitination. PMID 34199813
Ub:E2 (complex) up-regulates the activity of HERC3 by ubiquitination. PMID 34199813
Ub:E2 (complex) up-regulates the activity of HERC4 by ubiquitination. PMID 34199813
Ub:E2 (complex) up-regulates the activity of HERC5 by ubiquitination. PMID 34199813
Ub:E2 (complex) up-regulates the activity of HERC6 by ubiquitination. PMID 34199813
Ub:E2 (complex) up-regulates the activity of HLTF by ubiquitination. PMID 34199813
Ub:E2 (complex) up-regulates the activity of HUWE1 by ubiquitination. PMID 34199813
Ub:E2 (complex) up-regulates the activity of IHO1 by ubiquitination. PMID 34199813
Ub:E2 (complex) up-regulates the activity of IRF2BP1 by ubiquitination. PMID 34199813
Ub:E2 (complex) up-regulates the activity of IRF2BP2 by ubiquitination. PMID 34199813
Ub:E2 (complex) up-regulates the activity of IRF2BPL by ubiquitination. PMID 34199813
Ub:E2 (complex) up-regulates the activity of ITCH by ubiquitination. PMID 34199813
Ub:E2 (complex) up-regulates the activity of KCMF1 by ubiquitination. PMID 34199813
Ub:E2 (complex) up-regulates the activity of KMT2C by ubiquitination. PMID 34199813
Ub:E2 (complex) up-regulates the activity of KMT2D by ubiquitination. PMID 34199813
Ub:E2 (complex) up-regulates the activity of LNX1 by ubiquitination. PMID 34199813
Ub:E2 (complex) up-regulates the activity of LNX2 by ubiquitination. PMID 34199813
Ub:E2 (complex) up-regulates the activity of LONRF1 by ubiquitination. PMID 34199813
Ub:E2 (complex) up-regulates the activity of LONRF2 by ubiquitination. PMID 34199813
Ub:E2 (complex) up-regulates the activity of LONRF3 by ubiquitination. PMID 34199813
Ub:E2 (complex) up-regulates the activity of LRSAM1 by ubiquitination. PMID 34199813
Ub:E2 (complex) up-regulates the activity of LTN1 by ubiquitination. PMID 34199813
Ub:E2 (complex) up-regulates the activity of MAEA by ubiquitination. PMID 34199813
Ub:E2 (complex) up-regulates the activity of MAP3K1 by ubiquitination. PMID 34199813
Ub:E2 (complex) up-regulates the activity of MARCHF1 by ubiquitination. PMID 34199813
Ub:E2 (complex) up-regulates the activity of MARCHF10 by ubiquitination. PMID 34199813
Ub:E2 (complex) up-regulates the activity of MARCHF11 by ubiquitination. PMID 34199813
Ub:E2 (complex) up-regulates the activity of MARCHF2 by ubiquitination. PMID 34199813
Ub:E2 (complex) up-regulates the activity of MARCHF3 by ubiquitination. PMID 34199813
Ub:E2 (complex) up-regulates the activity of MARCHF4 by ubiquitination. PMID 34199813
Ub:E2 (complex) up-regulates the activity of MARCHF5 by ubiquitination. PMID 34199813
Ub:E2 (complex) up-regulates the activity of MARCHF6 by ubiquitination. PMID 34199813
Ub:E2 (complex) up-regulates the activity of MARCHF7 by ubiquitination. PMID 34199813
Ub:E2 (complex) up-regulates the activity of MARCHF8 by ubiquitination. PMID 34199813
Ub:E2 (complex) up-regulates the activity of MARCHF9 by ubiquitination. PMID 34199813
Ub:E2 (complex) up-regulates the activity of MDM2 by ubiquitination. PMID 34199813
Ub:E2 (complex) up-regulates the activity of MDM4 by ubiquitination. PMID 34199813
Ub:E2 (complex) up-regulates the activity of MECOM by ubiquitination. PMID 34199813
Ub:E2 (complex) up-regulates the activity of MEX3A by ubiquitination. PMID 34199813
Ub:E2 (complex) up-regulates the activity of MEX3B by ubiquitination. PMID 34199813
Ub:E2 (complex) up-regulates the activity of MEX3C by ubiquitination. PMID 34199813
Ub:E2 (complex) up-regulates the activity of MEX3D by ubiquitination. PMID 34199813
Ub:E2 (complex) up-regulates the activity of MGRN1 by ubiquitination. PMID 34199813
Ub:E2 (complex) up-regulates the activity of MIB1 by ubiquitination. PMID 34199813
Ub:E2 (complex) up-regulates the activity of MIB2 by ubiquitination. PMID 34199813
Ub:E2 (complex) up-regulates the activity of MID1 by ubiquitination. PMID 34199813
Ub:E2 (complex) up-regulates the activity of MID2 by ubiquitination. PMID 34199813
Ub:E2 (complex) up-regulates the activity of MKRN1 by ubiquitination. PMID 34199813
Ub:E2 (complex) up-regulates the activity of MKRN2 by ubiquitination. PMID 34199813
Ub:E2 (complex) up-regulates the activity of MKRN3 by ubiquitination. PMID 34199813
Ub:E2 (complex) up-regulates the activity of MKRN4P by ubiquitination. PMID 34199813
Ub:E2 (complex) up-regulates the activity of MNAT1 by ubiquitination. PMID 34199813
Ub:E2 (complex) up-regulates the activity of MUL1 by ubiquitination. PMID 34199813
Ub:E2 (complex) up-regulates the activity of MYCBP2 by ubiquitination. PMID 34199813
Ub:E2 (complex) up-regulates the activity of MYLIP by ubiquitination. PMID 34199813
Ub:E2 (complex) up-regulates the activity of NEDD4 by ubiquitination. PMID 34199813
Ub:E2 (complex) up-regulates the activity of NEDD4L by ubiquitination. PMID 34199813
Ub:E2 (complex) up-regulates the activity of NEURL1 by ubiquitination. PMID 34199813
Ub:E2 (complex) up-regulates the activity of NEURL1B by ubiquitination. PMID 34199813
Ub:E2 (complex) up-regulates the activity of NEURL3 by ubiquitination. PMID 34199813
Ub:E2 (complex) up-regulates the activity of NFX1 by ubiquitination. PMID 34199813
Ub:E2 (complex) up-regulates the activity of NFXL1 by ubiquitination. PMID 34199813
Ub:E2 (complex) up-regulates the activity of NHLRC1 by ubiquitination. PMID 34199813
Ub:E2 (complex) up-regulates the activity of NSMCE1 by ubiquitination. PMID 34199813
Ub:E2 (complex) up-regulates the activity of OBI1 by ubiquitination. PMID 34199813
Ub:E2 (complex) up-regulates the activity of PCGF1 by ubiquitination. PMID 34199813
Ub:E2 (complex) up-regulates the activity of PCGF2 by ubiquitination. PMID 34199813
Ub:E2 (complex) up-regulates the activity of PCGF3 by ubiquitination. PMID 34199813
Ub:E2 (complex) up-regulates the activity of PCGF5 by ubiquitination. PMID 34199813
Ub:E2 (complex) up-regulates the activity of PCGF6 by ubiquitination. PMID 34199813
Ub:E2 (complex) up-regulates the activity of PDZRN3 by ubiquitination. PMID 34199813
Ub:E2 (complex) up-regulates the activity of PDZRN4 by ubiquitination. PMID 34199813
Ub:E2 (complex) up-regulates the activity of PEX10 by ubiquitination. PMID 34199813
Ub:E2 (complex) up-regulates the activity of PEX12 by ubiquitination. PMID 34199813
Ub:E2 (complex) up-regulates the activity of PEX2 by ubiquitination. PMID 34199813
Ub:E2 (complex) up-regulates the activity of PHF7 by ubiquitination. PMID 34199813
Ub:E2 (complex) up-regulates the activity of PHRF1 by ubiquitination. PMID 34199813
Ub:E2 (complex) up-regulates the activity of PJA1 by ubiquitination. PMID 34199813
Ub:E2 (complex) up-regulates the activity of PJA2 by ubiquitination. PMID 34199813
Ub:E2 (complex) up-regulates the activity of PLAG1 by ubiquitination. PMID 34199813
Ub:E2 (complex) up-regulates the activity of PLAGL1 by ubiquitination. PMID 34199813
Ub:E2 (complex) up-regulates the activity of PML by ubiquitination. PMID 34199813
Ub:E2 (complex) up-regulates the activity of PPCDC by ubiquitination. PMID 34199813
Ub:E2 (complex) up-regulates the activity of PRKN by ubiquitination. PMID 34199813
Ub:E2 (complex) up-regulates the activity of RAD18 by ubiquitination. PMID 34199813
Ub:E2 (complex) up-regulates the activity of RAG1 by ubiquitination. PMID 34199813
Ub:E2 (complex) up-regulates the activity of RAPSN by ubiquitination. PMID 34199813
Ub:E2 (complex) up-regulates the activity of RBBP6 by ubiquitination. PMID 34199813
Ub:E2 (complex) up-regulates the activity of RBCK1 by ubiquitination. PMID 34199813
Ub:E2 (complex) up-regulates the activity of RBR E3 ligase (protein family) by ubiquitination. PMID 34199813
Ub:E2 (complex) up-regulates the activity of RBX1 by ubiquitination. PMID 34199813
Ub:E2 (complex) up-regulates the activity of RC3H1 by ubiquitination. PMID 34199813
Ub:E2 (complex) up-regulates the activity of RC3H2 by ubiquitination. PMID 34199813
Ub:E2 (complex) up-regulates the activity of RCHY1 by ubiquitination. PMID 34199813
Ub:E2 (complex) up-regulates the activity of RFFL by ubiquitination. PMID 34199813
Ub:E2 (complex) up-regulates the activity of RFPL1 by ubiquitination. PMID 34199813
Ub:E2 (complex) up-regulates the activity of RFPL2 by ubiquitination. PMID 34199813
Ub:E2 (complex) up-regulates the activity of RFPL3 by ubiquitination. PMID 34199813
Ub:E2 (complex) up-regulates the activity of RFPL4A by ubiquitination. PMID 34199813
Ub:E2 (complex) up-regulates the activity of RFPL4AL1 by ubiquitination. PMID 34199813
Ub:E2 (complex) up-regulates the activity of RFPL4B by ubiquitination. PMID 34199813
Ub:E2 (complex) up-regulates the activity of RFWD3 by ubiquitination. PMID 34199813
Ub:E2 (complex) up-regulates the activity of RING E3 ligase (protein family) by ubiquitination. PMID 34199813
Ub:E2 (complex) up-regulates the activity of RING1 by ubiquitination. PMID 34199813
Ub:E2 (complex) up-regulates the activity of RLF by ubiquitination. PMID 34199813
Ub:E2 (complex) up-regulates the activity of RLIM by ubiquitination. PMID 34199813
Ub:E2 (complex) up-regulates the activity of RMND5A by ubiquitination. PMID 34199813
Ub:E2 (complex) up-regulates the activity of RMND5B by ubiquitination. PMID 34199813
Ub:E2 (complex) up-regulates the activity of RNF10 by ubiquitination. PMID 34199813
Ub:E2 (complex) up-regulates the activity of RNF103 by ubiquitination. PMID 34199813
Ub:E2 (complex) up-regulates the activity of RNF11 by ubiquitination. PMID 34199813
Ub:E2 (complex) up-regulates the activity of RNF111 by ubiquitination. PMID 34199813
Ub:E2 (complex) up-regulates the activity of RNF112 by ubiquitination. PMID 34199813
Ub:E2 (complex) up-regulates the activity of RNF113A by ubiquitination. PMID 34199813
Ub:E2 (complex) up-regulates the activity of RNF113B by ubiquitination. PMID 34199813
Ub:E2 (complex) up-regulates the activity of RNF114 by ubiquitination. PMID 34199813
Ub:E2 (complex) up-regulates the activity of RNF115 by ubiquitination. PMID 34199813
Ub:E2 (complex) up-regulates the activity of RNF121 by ubiquitination. PMID 34199813
Ub:E2 (complex) up-regulates the activity of RNF122 by ubiquitination. PMID 34199813
Ub:E2 (complex) up-regulates the activity of RNF123 by ubiquitination. PMID 34199813
Ub:E2 (complex) up-regulates the activity of RNF125 by ubiquitination. PMID 34199813
Ub:E2 (complex) up-regulates the activity of RNF126 by ubiquitination. PMID 34199813
Ub:E2 (complex) up-regulates the activity of RNF128 by ubiquitination. PMID 34199813
Ub:E2 (complex) up-regulates the activity of RNF130 by ubiquitination. PMID 34199813
Ub:E2 (complex) up-regulates the activity of RNF133 by ubiquitination. PMID 34199813
Ub:E2 (complex) up-regulates the activity of RNF135 by ubiquitination. PMID 34199813
Ub:E2 (complex) up-regulates the activity of RNF138 by ubiquitination. PMID 34199813
Ub:E2 (complex) up-regulates the activity of RNF139 by ubiquitination. PMID 34199813
Ub:E2 (complex) up-regulates the activity of RNF14 by ubiquitination. PMID 34199813
Ub:E2 (complex) up-regulates the activity of RNF141 by ubiquitination. PMID 34199813
Ub:E2 (complex) up-regulates the activity of RNF144A by ubiquitination. PMID 34199813
Ub:E2 (complex) up-regulates the activity of RNF144B by ubiquitination. PMID 34199813
Ub:E2 (complex) up-regulates the activity of RNF145 by ubiquitination. PMID 34199813
Ub:E2 (complex) up-regulates the activity of RNF146 by ubiquitination. PMID 34199813
Ub:E2 (complex) up-regulates the activity of RNF148 by ubiquitination. PMID 34199813
Ub:E2 (complex) up-regulates the activity of RNF149 by ubiquitination. PMID 34199813
Ub:E2 (complex) up-regulates the activity of RNF150 by ubiquitination. PMID 34199813
Ub:E2 (complex) up-regulates the activity of RNF151 by ubiquitination. PMID 34199813
Ub:E2 (complex) up-regulates the activity of RNF152 by ubiquitination. PMID 34199813
Ub:E2 (complex) up-regulates the activity of RNF157 by ubiquitination. PMID 34199813
Ub:E2 (complex) up-regulates the activity of RNF165 by ubiquitination. PMID 34199813
Ub:E2 (complex) up-regulates the activity of RNF166 by ubiquitination. PMID 34199813
Ub:E2 (complex) up-regulates the activity of RNF167 by ubiquitination. PMID 34199813
Ub:E2 (complex) up-regulates the activity of RNF168 by ubiquitination. PMID 34199813
Ub:E2 (complex) up-regulates the activity of RNF169 by ubiquitination. PMID 34199813
Ub:E2 (complex) up-regulates the activity of RNF17 by ubiquitination. PMID 34199813
Ub:E2 (complex) up-regulates the activity of RNF170 by ubiquitination. PMID 34199813
Ub:E2 (complex) up-regulates the activity of RNF175 by ubiquitination. PMID 34199813
Ub:E2 (complex) up-regulates the activity of RNF180 by ubiquitination. PMID 34199813
Ub:E2 (complex) up-regulates the activity of RNF181 by ubiquitination. PMID 34199813
Ub:E2 (complex) up-regulates the activity of RNF182 by ubiquitination. PMID 34199813
Ub:E2 (complex) up-regulates the activity of RNF183 by ubiquitination. PMID 34199813
Ub:E2 (complex) up-regulates the activity of RNF185 by ubiquitination. PMID 34199813
Ub:E2 (complex) up-regulates the activity of RNF186 by ubiquitination. PMID 34199813
Ub:E2 (complex) up-regulates the activity of RNF187 by ubiquitination. PMID 34199813
Ub:E2 (complex) up-regulates the activity of RNF19A by ubiquitination. PMID 34199813
Ub:E2 (complex) up-regulates the activity of RNF19B by ubiquitination. PMID 34199813
Ub:E2 (complex) up-regulates the activity of RNF2 by ubiquitination. PMID 34199813
Ub:E2 (complex) up-regulates the activity of RNF20 by ubiquitination. PMID 34199813
Ub:E2 (complex) up-regulates the activity of RNF207 by ubiquitination. PMID 34199813
Ub:E2 (complex) up-regulates the activity of RNF208 by ubiquitination. PMID 34199813
Ub:E2 (complex) up-regulates the activity of RNF212 by ubiquitination. PMID 34199813
Ub:E2 (complex) up-regulates the activity of RNF212B by ubiquitination. PMID 34199813
Ub:E2 (complex) up-regulates the activity of RNF213 by ubiquitination. PMID 34199813
Ub:E2 (complex) up-regulates the activity of RNF214 by ubiquitination. PMID 34199813
Ub:E2 (complex) up-regulates the activity of RNF215 by ubiquitination. PMID 34199813
Ub:E2 (complex) up-regulates the activity of RNF216 by ubiquitination. PMID 34199813
Ub:E2 (complex) up-regulates the activity of RNF217 by ubiquitination. PMID 34199813
Ub:E2 (complex) up-regulates the activity of RNF220 by ubiquitination. PMID 34199813
Ub:E2 (complex) up-regulates the activity of RNF222 by ubiquitination. PMID 34199813
Ub:E2 (complex) up-regulates the activity of RNF223 by ubiquitination. PMID 34199813
Ub:E2 (complex) up-regulates the activity of RNF224 by ubiquitination. PMID 34199813
Ub:E2 (complex) up-regulates the activity of RNF225 by ubiquitination. PMID 34199813
Ub:E2 (complex) up-regulates the activity of RNF24 by ubiquitination. PMID 34199813
Ub:E2 (complex) up-regulates the activity of RNF25 by ubiquitination. PMID 34199813
Ub:E2 (complex) up-regulates the activity of RNF26 by ubiquitination. PMID 34199813
Ub:E2 (complex) up-regulates the activity of RNF31 by ubiquitination. PMID 34199813
Ub:E2 (complex) up-regulates the activity of RNF32 by ubiquitination. PMID 34199813
Ub:E2 (complex) up-regulates the activity of RNF34 by ubiquitination. PMID 34199813
Ub:E2 (complex) up-regulates the activity of RNF38 by ubiquitination. PMID 34199813
Ub:E2 (complex) up-regulates the activity of RNF39 by ubiquitination. PMID 34199813
Ub:E2 (complex) up-regulates the activity of RNF4 by ubiquitination. PMID 34199813
Ub:E2 (complex) up-regulates the activity of RNF40 by ubiquitination. PMID 34199813
Ub:E2 (complex) up-regulates the activity of RNF41 by ubiquitination. PMID 34199813
Ub:E2 (complex) up-regulates the activity of RNF43 by ubiquitination. PMID 34199813
Ub:E2 (complex) up-regulates the activity of RNF44 by ubiquitination. PMID 34199813
Ub:E2 (complex) up-regulates the activity of RNF5 by ubiquitination. PMID 34199813
Ub:E2 (complex) up-regulates the activity of RNF6 by ubiquitination. PMID 34199813
Ub:E2 (complex) up-regulates the activity of RNF7 by ubiquitination. PMID 34199813
Ub:E2 (complex) up-regulates the activity of RNF8 by ubiquitination. PMID 34199813
Ub:E2 (complex) up-regulates the activity of RNFT1 by ubiquitination. PMID 34199813
Ub:E2 (complex) up-regulates the activity of RNFT2 by ubiquitination. PMID 34199813
Ub:E2 (complex) up-regulates the activity of RSPRY1 by ubiquitination. PMID 34199813
Ub:E2 (complex) up-regulates the activity of SCAF11 by ubiquitination. PMID 34199813
Ub:E2 (complex) up-regulates the activity of SH3RF1 by ubiquitination. PMID 34199813
Ub:E2 (complex) up-regulates the activity of SH3RF2 by ubiquitination. PMID 34199813
Ub:E2 (complex) up-regulates the activity of SH3RF3 by ubiquitination. PMID 34199813
Ub:E2 (complex) up-regulates the activity of SHPRH by ubiquitination. PMID 34199813
Ub:E2 (complex) up-regulates the activity of SIAH1 by ubiquitination. PMID 34199813
Ub:E2 (complex) up-regulates the activity of SIAH2 by ubiquitination. PMID 34199813
Ub:E2 (complex) up-regulates the activity of SIAH3 by ubiquitination. PMID 34199813
Ub:E2 (complex) up-regulates the activity of SMURF1 by ubiquitination. PMID 34199813
Ub:E2 (complex) up-regulates the activity of SMURF2 by ubiquitination. PMID 34199813
Ub:E2 (complex) up-regulates the activity of SYVN1 by ubiquitination. PMID 34199813
Ub:E2 (complex) up-regulates the activity of TMEM129 by ubiquitination. PMID 34199813
Ub:E2 (complex) up-regulates the activity of TOPORS by ubiquitination. PMID 34199813
Ub:E2 (complex) up-regulates the activity of TRAF2 by ubiquitination. PMID 34199813
Ub:E2 (complex) up-regulates the activity of TRAF3 by ubiquitination. PMID 34199813
Ub:E2 (complex) up-regulates the activity of TRAF4 by ubiquitination. PMID 34199813
Ub:E2 (complex) up-regulates the activity of TRAF5 by ubiquitination. PMID 34199813
Ub:E2 (complex) up-regulates the activity of TRAF6 by ubiquitination. PMID 34199813
Ub:E2 (complex) up-regulates the activity of TRAF7 by ubiquitination. PMID 34199813
Ub:E2 (complex) up-regulates the activity of TRAIP by ubiquitination. PMID 34199813
Ub:E2 (complex) up-regulates the activity of TRIM10 by ubiquitination. PMID 34199813
Ub:E2 (complex) up-regulates the activity of TRIM11 by ubiquitination. PMID 34199813
Ub:E2 (complex) up-regulates the activity of TRIM13 by ubiquitination. PMID 34199813
Ub:E2 (complex) up-regulates the activity of TRIM15 by ubiquitination. PMID 34199813
Ub:E2 (complex) up-regulates the activity of TRIM17 by ubiquitination. PMID 34199813
Ub:E2 (complex) up-regulates the activity of TRIM2 by ubiquitination. PMID 34199813
Ub:E2 (complex) up-regulates the activity of TRIM21 by ubiquitination. PMID 34199813
Ub:E2 (complex) up-regulates the activity of TRIM22 by ubiquitination. PMID 34199813
Ub:E2 (complex) up-regulates the activity of TRIM23 by ubiquitination. PMID 34199813
Ub:E2 (complex) up-regulates the activity of TRIM24 by ubiquitination. PMID 34199813
Ub:E2 (complex) up-regulates the activity of TRIM25 by ubiquitination. PMID 34199813
Ub:E2 (complex) up-regulates the activity of TRIM26 by ubiquitination. PMID 34199813
Ub:E2 (complex) up-regulates the activity of TRIM27 by ubiquitination. PMID 34199813
Ub:E2 (complex) up-regulates the activity of TRIM3 by ubiquitination. PMID 34199813
Ub:E2 (complex) up-regulates the activity of TRIM31 by ubiquitination. PMID 34199813
Ub:E2 (complex) up-regulates the activity of TRIM32 by ubiquitination. PMID 34199813
Ub:E2 (complex) up-regulates the activity of TRIM33 by ubiquitination. PMID 34199813
Ub:E2 (complex) up-regulates the activity of TRIM34 by ubiquitination. PMID 34199813
Ub:E2 (complex) up-regulates the activity of TRIM35 by ubiquitination. PMID 34199813
Ub:E2 (complex) up-regulates the activity of TRIM36 by ubiquitination. PMID 34199813
Ub:E2 (complex) up-regulates the activity of TRIM37 by ubiquitination. PMID 34199813
Ub:E2 (complex) up-regulates the activity of TRIM38 by ubiquitination. PMID 34199813
Ub:E2 (complex) up-regulates the activity of TRIM39 by ubiquitination. PMID 34199813
Ub:E2 (complex) up-regulates the activity of TRIM4 by ubiquitination. PMID 34199813
Ub:E2 (complex) up-regulates the activity of TRIM40 by ubiquitination. PMID 34199813
Ub:E2 (complex) up-regulates the activity of TRIM41 by ubiquitination. PMID 34199813
Ub:E2 (complex) up-regulates the activity of TRIM42 by ubiquitination. PMID 34199813
Ub:E2 (complex) up-regulates the activity of TRIM43 by ubiquitination. PMID 34199813
Ub:E2 (complex) up-regulates the activity of TRIM43B by ubiquitination. PMID 34199813
Ub:E2 (complex) up-regulates the activity of TRIM45 by ubiquitination. PMID 34199813
Ub:E2 (complex) up-regulates the activity of TRIM46 by ubiquitination. PMID 34199813
Ub:E2 (complex) up-regulates the activity of TRIM47 by ubiquitination. PMID 34199813
Ub:E2 (complex) up-regulates the activity of TRIM48 by ubiquitination. PMID 34199813
Ub:E2 (complex) up-regulates the activity of TRIM49 by ubiquitination. PMID 34199813
Ub:E2 (complex) up-regulates the activity of TRIM49B by ubiquitination. PMID 34199813
Ub:E2 (complex) up-regulates the activity of TRIM49C by ubiquitination. PMID 34199813
Ub:E2 (complex) up-regulates the activity of TRIM49D1 by ubiquitination. PMID 34199813
Ub:E2 (complex) up-regulates the activity of TRIM5 by ubiquitination. PMID 34199813
Ub:E2 (complex) up-regulates the activity of TRIM50 by ubiquitination. PMID 34199813
Ub:E2 (complex) up-regulates the activity of TRIM51 by ubiquitination. PMID 34199813
Ub:E2 (complex) up-regulates the activity of TRIM52 by ubiquitination. PMID 34199813
Ub:E2 (complex) up-regulates the activity of TRIM54 by ubiquitination. PMID 34199813
Ub:E2 (complex) up-regulates the activity of TRIM55 by ubiquitination. PMID 34199813
Ub:E2 (complex) up-regulates the activity of TRIM56 by ubiquitination. PMID 34199813
Ub:E2 (complex) up-regulates the activity of TRIM58 by ubiquitination. PMID 34199813
Ub:E2 (complex) up-regulates the activity of TRIM59 by ubiquitination. PMID 34199813
Ub:E2 (complex) up-regulates the activity of TRIM6 by ubiquitination. PMID 34199813
Ub:E2 (complex) up-regulates the activity of TRIM60 by ubiquitination. PMID 34199813
Ub:E2 (complex) up-regulates the activity of TRIM61 by ubiquitination. PMID 34199813
Ub:E2 (complex) up-regulates the activity of TRIM62 by ubiquitination. PMID 34199813
Ub:E2 (complex) up-regulates the activity of TRIM63 by ubiquitination. PMID 34199813
Ub:E2 (complex) up-regulates the activity of TRIM64 by ubiquitination. PMID 34199813
Ub:E2 (complex) up-regulates the activity of TRIM64B by ubiquitination. PMID 34199813
Ub:E2 (complex) up-regulates the activity of TRIM64C by ubiquitination. PMID 34199813
Ub:E2 (complex) up-regulates the activity of TRIM65 by ubiquitination. PMID 34199813
Ub:E2 (complex) up-regulates the activity of TRIM67 by ubiquitination. PMID 34199813
Ub:E2 (complex) up-regulates the activity of TRIM68 by ubiquitination. PMID 34199813
Ub:E2 (complex) up-regulates the activity of TRIM69 by ubiquitination. PMID 34199813
Ub:E2 (complex) up-regulates the activity of TRIM7 by ubiquitination. PMID 34199813
Ub:E2 (complex) up-regulates the activity of TRIM71 by ubiquitination. PMID 34199813
Ub:E2 (complex) up-regulates the activity of TRIM72 by ubiquitination. PMID 34199813
Ub:E2 (complex) up-regulates the activity of TRIM73 by ubiquitination. PMID 34199813
Ub:E2 (complex) up-regulates the activity of TRIM74 by ubiquitination. PMID 34199813
Ub:E2 (complex) up-regulates the activity of TRIM75 by ubiquitination. PMID 34199813
Ub:E2 (complex) up-regulates the activity of TRIM77 by ubiquitination. PMID 34199813
Ub:E2 (complex) up-regulates the activity of TRIM8 by ubiquitination. PMID 34199813
Ub:E2 (complex) up-regulates the activity of TRIM9 by ubiquitination. PMID 34199813
Ub:E2 (complex) up-regulates the activity of TRIML1 by ubiquitination. PMID 34199813
Ub:E2 (complex) up-regulates the activity of TRIP12 by ubiquitination. PMID 34199813
Ub:E2 (complex) up-regulates the activity of TTC3 by ubiquitination. PMID 34199813
Ub:E2 (complex) up-regulates the activity of UBE3A by ubiquitination. PMID 34199813
Ub:E2 (complex) up-regulates the activity of UBE3B by ubiquitination. PMID 34199813
Ub:E2 (complex) up-regulates the activity of UBE3C by ubiquitination. PMID 34199813
Ub:E2 (complex) up-regulates the activity of UBE4A by ubiquitination. PMID 34199813
Ub:E2 (complex) up-regulates the activity of UBE4B by ubiquitination. PMID 34199813
Ub:E2 (complex) up-regulates the activity of UBOX5 by ubiquitination. PMID 34199813
Ub:E2 (complex) up-regulates the activity of UBR5 by ubiquitination. PMID 34199813
Ub:E2 (complex) up-regulates the activity of UHRF1 by ubiquitination. PMID 34199813
Ub:E2 (complex) up-regulates the activity of UHRF2 by ubiquitination. PMID 34199813
Ub:E2 (complex) up-regulates the activity of UNK by ubiquitination. PMID 34199813
Ub:E2 (complex) up-regulates the activity of UNKL by ubiquitination. PMID 34199813
Ub:E2 (complex) up-regulates the activity of VPS11 by ubiquitination. PMID 34199813
Ub:E2 (complex) up-regulates the activity of VPS18 by ubiquitination. PMID 34199813
Ub:E2 (complex) up-regulates the activity of VPS41 by ubiquitination. PMID 34199813
Ub:E2 (complex) up-regulates the activity of VPS8 by ubiquitination. PMID 34199813
Ub:E2 (complex) up-regulates the activity of WDR59 by ubiquitination. PMID 34199813
Ub:E2 (complex) up-regulates the activity of WDSUB1 by ubiquitination. PMID 34199813
Ub:E2 (complex) up-regulates the activity of WWP1 by ubiquitination. PMID 34199813
Ub:E2 (complex) up-regulates the activity of WWP2 by ubiquitination. PMID 34199813
Ub:E2 (complex) up-regulates the activity of XIAP by ubiquitination. PMID 34199813
Ub:E2 (complex) up-regulates the activity of ZBTB12 by ubiquitination. PMID 34199813
Ub:E2 (complex) up-regulates the activity of ZFPL1 by ubiquitination. PMID 34199813
Ub:E2 (complex) up-regulates the activity of ZNF341 by ubiquitination. PMID 34199813
Ub:E2 (complex) up-regulates the activity of ZNF511 by ubiquitination. PMID 34199813
Ub:E2 (complex) up-regulates the activity of ZNF521 by ubiquitination. PMID 34199813
Ub:E2 (complex) up-regulates the activity of ZNF598 by ubiquitination. PMID 34199813
Ub:E2 (complex) up-regulates the activity of ZNRF1 by ubiquitination. PMID 34199813
Ub:E2 (complex) up-regulates the activity of ZNRF2 by ubiquitination. PMID 34199813
Ub:E2 (complex) up-regulates the activity of ZNRF3 by ubiquitination. PMID 34199813
Ub:E2 (complex) up-regulates the activity of ZNRF4 by ubiquitination. PMID 34199813
Ub:E2 (complex) up-regulates the activity of ZSWIM2 by ubiquitination. PMID 34199813
Ub:E2 (complex) up-regulates the activity of ZXDC by ubiquitination. PMID 34199813
Ub:E2 (complex) up-regulates the activity of menB (1,4-dihydroxy-2-naphthoyl-CoA synthase, Bacillus subtilis subsp. subtilis str. 168) by ubiquitination. PMID 34199813